When Dll1-Notch is activated, NICD translocates to the nucleus and activates the transcription factor complex composed of CoA, MAML1, and CSL through the canonical pathway
PMC13246286

Candidate Mus musculus genes, from OCR of the figure and alias matching: Maml1, Csl, Tnf
